MNXR196631: reaction in the MetaNetX namespace

Reaction: all-trans-undecaprenyl diphosphate + H(+) + xanthan dimer = 2 D-Man-beta-(1->4)-GlcA-beta-(1->2)-D-Man-alpha-(1->3)-D-Glc-beta-(1->4)-D-Glc-alpha-PP-Und
Mass and charge balanced.

The same reaction in each source database:
- MetaCyc RXN-11798: 2 D-Man-beta-(1->4)-GlcA-beta-(1->2)-D-Man-alpha-(1->3)-D-Glc-beta-(1->4)-D-Glc-alpha-PP-Und = H+ + xanthan dimer + all-trans-undecaprenyl diphosphate
